Organism: Pyrobaculum islandicum (strain DSM 4184 / JCM 9189 / GEO3)

Sub-pathway: L-valine from pyruvate
Step 2 of 4: Ketol-acid reductoisomerase (NADP(+)), gene ilvC (Pisl_0552), UniProt A1RRZ8, EC 1.1.1.86
  (2R)-2,3-dihydroxy-3-methylbutanoate + NADP(+) = (2S)-2-acetolactate + NADPH + H(+) [RHEA:22068]
  (2R,3R)-2,3-dihydroxy-3-methylpentanoate + NADP(+) = (S)-2-ethyl-2-hydroxy-3-oxobutanoate + NADPH + H(+) [RHEA:13493]
  Cofactors: Mg(2+)
  Evidence for the pathway: by sequence model
Step 3 of 4: Dihydroxy-acid dehydratase, gene ilvD (Pisl_0740), UniProt A1RSI5, EC 4.2.1.9
  (2R)-2,3-dihydroxy-3-methylbutanoate => 3-methyl-2-oxobutanoate + H2O [RHEA:24809]
  (2R,3R)-2,3-dihydroxy-3-methylpentanoate => (S)-3-methyl-2-oxopentanoate + H2O [RHEA:27694]
  Cofactors: [2Fe-2S] cluster, Mg(2+)
  Evidence for the pathway: by sequence model

Pathway: L-valine biosynthesis (amino-acid biosynthesis) in Pyrobaculum islandicum (strain DSM 4184 / JCM 9189 / GEO3).
